An enzyme

Reaction
  malonate + H+ = acetate + CO2

Reactions in KEGG
  Malonate <=> Acetate + CO2 (R09483)

Substrates
  malonate; H+

Products
  acetate; CO2

Name of this enzyme: biotin-independent malonate decarboxylase
EC 4.1.1.88
Class: Lyases > Carbon-carbon lyases > Carboxy-lyases
Systematic name: malonate carboxy-lyase (biotin-independent)
Also called: malonate decarboxylase (without biotin); malonate decarboxylase (ambiguous); MDC

Comment
  Two types of malonate decarboxylase are currently known, both of which form multienzyme complexes. This enzyme is a cytosolic protein that is biotin-independent. The other type is a biotin-dependent, Na+-translocating enzyme that includes both soluble and membrane-bound components (cf. EC 7.2.4.4, biotin-dependent malonate decarboxylase). As free malonate is chemically rather inert, it has to be activated prior to decarboxylation. In both enzymes, this is achieved by exchanging malonate with an acetyl group bound to an acyl-carrier protiein (ACP), to form malonyl-ACP and acetate, with subsequent decarboxylation regenerating the acetyl-ACP. The ACP subunit of both enzymes differs from that found in fatty-acid biosynthesis by having phosphopantethine attached to a serine side-chain as 2-(5-triphosphoribosyl)-3-dephospho-CoA rather than as phosphopantetheine 4'-phosphate. The individual enzymes involved in carrying out the reaction of this enzyme complex are EC 2.3.1.187 (acetyl-S-ACP:malonate ACP transferase), EC 2.3.1.39 ([acyl-carrier-protein] S-malonyltransferase) and EC 4.1.1.87 (malonyl-S-ACP decarboxylase). The carboxy group is lost with retention of configuration [6].

History
  EC 4.1.1.88 created 2008, modified 2018

References
  Schmid M et al. Malonate decarboxylase of Klebsiella pneumoniae catalyses the turnover of acetyl and malonyl thioester residues on a coenzyme-A-like prosthetic group. Eur J Biochem 237:221-8 (1996) PMID:8620876
  Byun HS and Kim YS. Subunit organization of bacterial malonate decarboxylases: the smallest delta subunit as an acyl-carrier protein. J Biochem Mol Biol 30:132-137 (1997)
  Hoenke S et al. Sequence of a gene cluster from Klebsiella pneumoniae encoding malonate decarboxylase and expression of the enzyme in Escherichia coli. Eur J Biochem 246:530-8 (1997) PMID:9208947
  Chohnan S et al. Malonate decarboxylase of Pseudomonas putida is composed of five subunits. FEMS Microbiol Lett 169:37-43 (1998) PMID:9851033
  Hoenke S et al. Identification of the active site of phosphoribosyl-dephospho-coenzyme A transferase and relationship of the enzyme to an ancient class of nucleotidyltransferases. Biochemistry 39:13233-40 (2000) PMID:11052676
  Handa S et al. Stereochemical course of biotin-independent malonate decarboxylase catalysis. Arch Biochem Biophys 370:93-6 (1999) PMID:10496981
  Koo JH and Kim YS. Functional evaluation of the genes involved in malonate decarboxylation by Acinetobacter calcoaceticus. Eur J Biochem 266:683-90 (1999) PMID:10561613
  Kim YS. Malonate metabolism: biochemistry, molecular biology, physiology, and industrial application. J Biochem Mol Biol 35:443-51 (2002) PMID:12359084
  Dimroth P and Hilbi H. Enzymic and genetic basis for bacterial growth on malonate. Mol Microbiol 25:3-10 (1997) PMID:11902724
